SHROOM1 (Homo sapiens): relations recorded in Comparative Toxicogenomics Database
This database curates links between chemicals and genes. Its gene-to-gene pairs are inferred by rule, often only because both genes are linked to the same chemical, so the cited papers may not show a direct effect.

SHROOM1 has its expression controlled by PPARA [PMID 19710929]; TGFB1 [PMID 30165855].
SHROOM1 is affected by 17beta-estradiol [PMID 30165855]; CGP 52608 [PMID 28238834]; Nor-9-carboxy-delta9-THC [PMID 30521419]; Resveratrol [PMID 23557933]; aflatoxin B1 [PMID 27153756]; aristolochic acid A [PMID 33212167]; belinostat [PMID 27188386]; benzo[a]pyrene [PMID 27901495]; caffeine [PMID 35688186]; coumarin [PMID 35688186]; dicrotophos [PMID 28302478]; lead(0) [PMID 19921347]; pirinixic acid [PMID 19710929]; quercetin [PMID 35688186]; sodium arsenite [PMID 29301061, 34032870]; valproic acid [PMID 29154799]; zoledronic acid [PMID 20977926].
SHROOM1 is in a complex with RORA.